tRNA (cytosine(32)-N(3))-methytransferase complex
Organism: Homo sapiens
Complex Portal accession: CPX-26600
Also called: tRNA (cytidine-3-)-methyltransferase complex; m3C tRNA methylation complex
Assembly: Heterotrimer

S-adenosyl-L-methionine (SAM)-dependent methyltransferase responsible for N3-methylcytidine modification of cytosine-32 of the tRNA anticodon loop of cytosolic tRNA(Ser). SARS1 acts as the tRNASer substrate selection factor for METTL6, increasing its methylation activity. The activity of METTL6 does not appears to depend on the serylation activity of SARS1.

Properties: Different possible stoichiometries of the METTL6-SerRS complex may exist with the most abundant physiological active assembly appearing to comprises tof he SerRS dimer and one copy of METTL6.

Gene Ontology: tRNA methyltransferase complex (GO:0043527); tRNA C3-cytosine methylation (GO:0106217); tRNA (cytidine-3-)-methyltransferase activity (GO:0052735)

Components:
- S-adenosyl-L-methionine zwitterion (CHEBI:59789), 2 copies
- SARS1 (Serine--tRNA ligase, cytoplasmic, UniProt P49591), 2 copies
- METTL6 (tRNA N(3)-cytidine methyltransferase METTL6, UniProt Q8TCB7), 1 copy

EC: 2.1.1.-
Rhea reactions: RHEA:50956
PDB structures: 8P7B
EMDB maps: EMD-17528
Evidence: physical interaction evidence used in manual assertion (ECO:0000353); intact:EBI-66892695
References: PMID 38918637